hapalindole U (cpd32471) in ModelSEED biochemistry

formula C21H24N2, charge 0, mass 304.434; SMILES [C-]#[N+][C@@H]1[C@@H]2c3c[nH]c4cccc(c34)C(C)(C)[C@H]2CC[C@]1(C)C=C; InChIKey SLUFHMQYBPOTFZ-ZRRCRCOKSA-N

Synonyms: (6aS,9R,10R,10aS)-10-isocyano-6,6,9-trimethyl-9-vinyl-2,6,6a,7,8,9,10,10a-octahydronaphtho[1,2,3-cd]indole

MetaCyc CPD-20791; ChEBI 141613

Consumed in:
- O2 + 2-Oxoglutarate + H+ + Cl- + hapalindole U => H2O + CO2 + Succinate + hapalindole G (rxn41519)
- DMAPP + hapalindole U <=> PPi + ambiguine H (rxn44741, EC 2.5.1.M17)